Candidate Homo sapiens genes, from OCR of the figure and alias matching: LRP5, LRP6, APC, CTNNB1, EGF, EGFR, CRK, GRB2, STAT1, STAT3, FRS2, MT-CO2, RND1, MMP9

Caption: Tyrosine kinase (EGF pathway) and Wnt/β-catenin pathways. The separate pathways that control cell proliferation, cell survival, metastasis, angiogenesis, and inflammation that can be targeted by phytochemicals. The Wnt signaling pathway controls the activation of the Notch signaling pathway and controls the expression of the VEGF pro-angiogenic growth factor. The EGF and other receptor tyrosine kinase signaling activates Cox pathways, which promote inflammation through the production of prostaglandins. This results in the activation of the AKT protein, leading to pro-survival factors, inhibiting apoptosis. Finally, the ERK and MAPK pathways lead to the activation of cell migration, induction of cell proliferation, and angiogenesis
Paper: Overcoming the Challenges of Phytochemicals in Triple Negative Breast Cancer Therapy: The Path Forward. Mohammed Alaouna, et al. Plants (Basel). 2023 Jun;12(12). PMC10301029, F1
Pathway figure: Tyrosine kinase (EGF pathway) and Wnt/Beta-catenin pathways
